Regulon: SAM regulon
Species: Clostridium phytofermentans ISDg
Database: RegPrecise 3
Biological process: Methionine biosynthesis
Effector: S-adenosylmethionine
Regulator family: RF00162
Regulog: SAM - Clostridiaceae
Regulator type: RNA regulatory element
Size: 1 genes in 1 operons
Method: comparative genomics reconstruction; positions are relative to the first gene's start codon

Regulated operons:
- metK. Element: TCTCTTATTCAGAGT... at -242 (score 62). Genes: metK: S-adenosylmethionine synthetase (EC 2.5.1.6).
